Heme O biosynthesis in Agrobacterium fabrum (strain C58 / ATCC 33970) (Agrobacterium tumefaciens (strain C58))

Class: Porphyrin-containing compound metabolism

Sub-pathway: heme O from protoheme
Step 1 of 1: Protoheme IX farnesyltransferase, gene ctaB (Atu0769), UniProt A9CJX3, EC 2.5.1.141
  heme b + (2E,6E)-farnesyl diphosphate + H2O = Fe(II)-heme o + diphosphate [RHEA:28070]
  Location: Cell inner membrane; Multi-pass membrane protein
  Evidence for the pathway: by sequence model
